EC 1.3.1.20: trans-1,2-dihydrobenzene-1,2-diol dehydrogenase (BRENDA) (part 1 of 3)
Reaction: trans-1,2-Dihydrobenzene-1,2-diol + NADP+ = catechol + NADPH + H+
Class: Oxidoreductases > Acting on the CH-CH group of donors > With NAD+ or NADP+ as acceptor
Synonyms: AKR1C1, AKR1C2, DD, DDH, DDH1, DDH2, dehydrogenase, trans-1,2-dihydrobenzene-1,2-diol, DHDH, dihydrodiol dehydrogenase, More
BRENDA pathways: CDP-diacylglycerol biosynthesis; Entner Doudoroff pathway; arachidonic acid metabolism; degradation of pentoses; degradation of sugar acids; lipid metabolism
KEGG pathways: Arachidonic acid metabolism; Ascorbate and aldarate metabolism; Benzoate degradation; Biosynthesis of secondary metabolites; Chlorocyclohexane and chlorobenzene degradation; Galactose metabolism; Glycerolipid metabolism; Glycerophospholipid metabolism; Metabolism of xenobiotics by cytochrome P450; Microbial metabolism in diverse environments; Pentose phosphate pathway; Propanoate metabolism; Steroid hormone biosynthesis
MetaCyc pathways: C20,20 CDP-archaeol biosynthesis; C25,25 CDP-archaeol biosynthesis; CDP-diacylglycerol biosynthesis I; CDP-diacylglycerol biosynthesis II; CDP-diacylglycerol biosynthesis III; D-galacturonate degradation IV; Entner-Doudoroff pathway II (non-phosphorylative); Entner-Doudoroff pathway III (semi-phosphorylative); arachidonate metabolites biosynthesis; backdoor pathway of androgen biosynthesis; benzene degradation I (aerobic); cytidine-5'-diphosphate-glycerol biosynthesis; detoxification of reactive carbonyls in chloroplasts; glucosylglycerol biosynthesis; methylglyoxal degradation III; testosterone and androsterone degradation to androstendione (aerobic)

Asada, Y.; Aoki, S.; Ishikura, S.; Usami, N.; Hara, A. Roles of His-79 and Tyr-180 of D-xylose/dihydrodiol dehydrogenase in catalytic function (2000), Biochem. Biophys. Res. Commun., 278, 333-337.
Organisms: Macaca fuscata
Protein: japanese monkey
Reaction and mechanism: trans-1,2-dihydrobenzene-1,2-diol + NADP+ = catechol + NADPH + H+ (identical with D-xylose dehydrogenase EC 1.1.1.179)
Substrates and products: camphorquinone + NAD(P)H -> (1R)-1,7,7-trimethylbicyclo[2.2.1]heptane-2,3-diol + NADP+; D-xylose + NADP+ -> D-xylono-1,5-lactone + NADPH + H+; monomeric forms are identical with 3alpha-hydroxysteroid dehydrogenase EC 1.1.1.50 and provide a broad substrate specificity, while dimeric forms are identical with D-xylose dehydrogenase EC 1.1.1.179 and are active with trans-dihydrodiols and dicarbonyl compounds
Cofactors: NADP+; NADPH
Inhibitors (-): MgCl2 (inhibition of mutant enzymes H79Q and Y180F); phosphate buffer (inhibitionn of mutant enzymes H79Q and Y180F)
KM: 0.1 mM for Camphorquinone (NADPH); 0.51 mM for Camphorquinone (mutant H79Q, NADPH); 0.55 mM for NADP+ (phosphate buffer 0.1 M); 0.56 mM for NADPH; 2.1 mM for NADP+ (Tris buffer 25 mM); 4.4 mM for D-xylose (NADP+, 25 mM Tris buffer 25 mM); 6.3 mM for D-xylose (NADP+, 0.1 M phosphate buffer); 14 mM for NADP+ (mutant H79Q, phosphate buffer 0.1 M); 28 mM for NADPH (mutant H79Q); 67 mM for D-xylose (mutant H79Q, NADP+, 0.1 M phosphate buffer); 213 mM for D-xylose (mutant H79Q, NADP+, Tris buffer 25 mM); 402 mM for NADP+ (mutant H70Q, Tris buffer 25 mM)
Source tissue: kidney
Variants: H79Q (site-directed mutagenesis, moderate activity with 190fold increase in Km-value, inhibition by MgCl2 and potassium phosphate); sequence analysis reveals high sequence homology between dimeric mammalian dihydrodiol dehydrogenases, but no homology with monomeric or cis-dihydrodiol-specific enzymes; Y180F (site-directed mutagenesis, very low activity)
Subunits: dimer (2 * 36000, SDS-PAGE)
Molecular weight: 36000 Da (2 * 36000, SDS-PAGE); 70000 Da (gel filtration)
Cloning: expression of wild-type and mutants, H79Q and Y180F, in Escherichia coli
Purification: wild-type and mutant protein recombinant from Escherichia coli
Names used: DD; dihydrodiol dehydrogenase; sequence analysis revealed high sequence homology between dimeric mammalian dihydrodiol dehydrogenases, but no homology with monomeric or cis-dihydrodiol-specific enzymes

Aoki, S.; Ishikura, S.; Asada, Y.; Usami, N.; Hara, A. Identity of dimeric dihydrodiol dehydrogenase as NADP+-dependent D-xylose dehydrogenase in pig liver (2001), Chem. Biol. Interact., 130-132, 775-784.
Organisms: Canis sp., Homo sapiens, Sus scrofa, Macaca fuscata, Oryctolagus cuniculus
Protein: dog [Canis sp.]; japanese monkey [Macaca fuscata]; rabbit [Oryctolagus cuniculus]
Reaction and mechanism: trans-1,2-dihydrobenzene-1,2-diol + NADP+ = catechol + NADPH + H+ (D-xylose dehydrogenase EC 1.1.1.179 and dihydrodiol dehydrogenase EC 1.3.1.20 both follow an ordered bi-bi mechanism and are thus considered the same enzyme) [Sus scrofa]
Substrates and products: 2-deoxy-D-glucose + NADP+ -> 2-deoxy-D-glucono-1,5-lactone + NADPH + H+ (low activity) [Sus scrofa, Oryctolagus cuniculus, Macaca fuscata, Canis sp.]; D-arabinose + NADP+ -> D-arabinono-1,4-lactone + NADPH (low activity) [Sus scrofa, Oryctolagus cuniculus, Macaca fuscata, Canis sp.]; D-galactose + NADP+ -> D-galactono-1,5-lactone + NADPH (low activity) [Sus scrofa, Oryctolagus cuniculus, Macaca fuscata, Canis sp.]; D-glucose + NADP+ -> D-glucono-1,5-lactone + NADPH + H+ (low activity) [Sus scrofa, Oryctolagus cuniculus, Macaca fuscata, Canis sp.]; D-ribose + NADP+ -> ? [Sus scrofa, Oryctolagus cuniculus, Macaca fuscata, Canis sp.]; D-xylose + NADP+ -> D-xylono-1,5-lactone + NADPH + H+ (also low activity with L-xylose) [Sus scrofa, Oryctolagus cuniculus, Macaca fuscata, Canis sp.]; trans-naphthalene dihydrodiol + NAD(P)+ -> ? [Homo sapiens, Sus scrofa, Oryctolagus cuniculus, Macaca fuscata, Canis sp.]
Cofactors: NADP+ [Homo sapiens, Sus scrofa, Oryctolagus cuniculus, Macaca fuscata, Canis sp.]; NADPH [Homo sapiens, Sus scrofa, Oryctolagus cuniculus, Macaca fuscata, Canis sp.]
Inhibitors (-): 4-hydroxyacetophenone [Canis sp., Macaca fuscata]; 4-hydroxyacetophenone (inhibits dihydrodiol and D-xylose dehydrogenase activity) [Sus scrofa]; isoascorbic acid [Canis sp., Macaca fuscata]; isoascorbic acid (inhibits dihydrodiol and D-xylose dehydrogenase activity) [Sus scrofa]; KCl (increase in Km-value for D-xylose and NADP+) [Sus scrofa]; MgCl2 [Macaca fuscata]; MgCl2 (increase in Km-value for D-xylose and NADP+) [Sus scrofa]
KM: Km for diverse sugars [Sus scrofa, Oryctolagus cuniculus, Macaca fuscata, Canis sp.]; 0.8 mM for D-xylose [Sus scrofa]; 1.6 mM for D-xylose [Canis sp.]; 4.4 mM for D-xylose [Oryctolagus cuniculus, Macaca fuscata]; 6.4 mM for D-xylose [Macaca fuscata]; 6.5 mM for D-xylose (liver D-xylose dehydrogenase) [Sus scrofa]
Specific activity: substrate specificities for diverse sugars [Sus scrofa, Oryctolagus cuniculus, Macaca fuscata, Canis sp.]; 0.011 µmol/min/mg (extract, substrate naphthalene dihydrodiol) [Sus scrofa]; 0.024 µmol/min/mg (extract, substrate naphthalene dihydrodiol) [Macaca fuscata]; 0.038 µmol/min/mg (extract, substrate naphthalene dihydrodiol) [Canis sp.]; 7.3 µmol/min/mg (co-purified enzyme, D-xylose dehydrogenase activity) [Sus scrofa]; 8 µmol/min/mg (co-purified enzyme, dihydrodiol dehydrogenase activity) [Sus scrofa]
Source tissue: intestine [Homo sapiens, Canis sp.]; kidney [Macaca fuscata, Canis sp.]; lens [Sus scrofa, Oryctolagus cuniculus, Canis sp.]; liver [Homo sapiens, Sus scrofa, Macaca fuscata, Canis sp.]
Temperature optimum: 25 °C [Homo sapiens]; 25 °C (assay at, substrates naphthalene dihydrodiol and NADP+) [Sus scrofa, Macaca fuscata, Canis sp.]; 30 °C (assay at, substrate D-xylose, pH 10.0) [Sus scrofa]
Purification: co-purification of dihydrodiol and D-xylose dehydrogenase activities indicating that EC 1.1.1.179 and EC 1.3.1.20 are the same enzyme [Sus scrofa]
Names used: DD [Homo sapiens, Sus scrofa, Oryctolagus cuniculus, Macaca fuscata, Canis sp.]; dihydrodiol dehydrogenase [Homo sapiens, Sus scrofa, Oryctolagus cuniculus, Macaca fuscata, Canis sp.]

Nakagawa, M.; Matsuura, K.; Hara, A.; Sawada, H.; Bunai, H.; Ohya, I. Dimeric dihydrodiol dehydrogenase in monkey kidney. Substrate specificity, stereospecificity of hydrogen transfer, and distribution (1989), J. Biochem., 106, 1104-1109.
Organisms: Macaca fascicularis, Macaca fuscata
Protein: crab-eating monkey [Macaca fascicularis]; japanese monkey [Macaca fuscata]
Natural substrates and products: naphthalene dihydrodiol + NAD(P)+ -> ? [Macaca fuscata]; trans-1,2-dihydrobenzene-1,2-diol + NAD(P)+ -> catechol + NAD(P)H [Macaca fascicularis, Macaca fuscata]
Substrates and products: 3alpha-hydroxy steroid + NADP+ -> 3-keto steroid + NADPH [Macaca fuscata]; 4-nitrobenzaldehyde + NAD(P)H -> 4-nitrobenzylalcohol + NAD(P)+ [Macaca fuscata]; camphorquinone + NAD(P)H -> (1R)-1,7,7-trimethylbicyclo[2.2.1]heptane-2,3-diol + NADP+ [Macaca fuscata]; cis-1,2-dihydrobenzene-1,2-diol + NAD(P)+ -> catechol + NAD(P)H (not:) [Macaca fuscata]; D-glyceraldehyde + NADPH -> ? [Macaca fuscata]; dihydroxyacetone + NADPH -> ? [Macaca fuscata]; dihydroxyacetone phosphate + NADPH -> ? [Macaca fuscata]; DL-glyceraldehyde-3-phosphate + NADPH -> ? [Macaca fuscata]; L-glyceraldehyde + NADPH -> ? [Macaca fuscata]; the enzyme transfers the 4-pro-R-hydrogen atom of NADPH to the carbonyl substrate [Macaca fuscata]; trans-naphthalene dihydrodiol + NAD(P)+ -> ? [Macaca fuscata]
Cofactors: NADP+ [Macaca fascicularis, Macaca fuscata]; NADPH [Macaca fuscata]
KM: 0.17 mM for Camphorquinone [Macaca fuscata]; 2.6 mM for trans-benzene dihydrodiol [Macaca fuscata]; 2.7 mM for Naphthalene dihydrodiol [Macaca fuscata]; 3.3 mM for 4-nitrobenzaldehyde [Macaca fuscata]; 5 mM for dihydroxyacetone phosphate [Macaca fuscata]; 5.4 mM for dihydroxyacetone [Macaca fuscata]; 45 mM for D-glyceraldehyde [Macaca fuscata]; 50 mM for DL-glyceraldehyde-3-phosphate [Macaca fuscata]; 121 mM for L-glyceraldehyde [Macaca fuscata]
kcat: 4.3 s-1 for dihydroxyacetone phosphate [Macaca fuscata]; 5.5 s-1 for dihydroxyacetone [Macaca fuscata]; 8 s-1 for DL-glyceraldehyde-3-phosphate [Macaca fuscata]; 9.1 s-1 for L-glyceraldehyde [Macaca fuscata]; 11.3 s-1 for 4-nitrobenzaldehyde [Macaca fuscata]; 14 s-1 for trans-benzene dihydrodiol [Macaca fuscata]; 31.4 s-1 for D-glyceraldehyde [Macaca fuscata]; 34 s-1 for trans-naphthalene dihydrodiol [Macaca fuscata]; 62.5 s-1 for Camphorquinone [Macaca fuscata]
Specific activity: 0.11-0.12 µmol/min/mg (pH 10.0, kidney cortex, substrate trans-benzene dihydrodiol) [Macaca fuscata]
Source tissue: kidney (proximal and distal tubules of the cortex, loop of Henle of the medulla) [Macaca fascicularis, Macaca fuscata]
Subunits: dimer (2 * 39000, SDS-PAGE) [Macaca fuscata]
Molecular weight: 39000 Da (2 * 39000, SDS-PAGE) [Macaca fuscata]; 78000 Da [Macaca fuscata]
pH optimum: 7.5 (reduction of alpha-diketones) [Macaca fuscata]; 9.8 (trans-benzene dihydrodiol) [Macaca fuscata]
Temperature optimum: 25 °C (assay at) [Macaca fascicularis, Macaca fuscata]

Penning, T.M.; Sharp, R.B.; Smithgall, T.E. Non-K-region o-quinones as enzyme-generated inactivators of dihydrodiol dehydrogenase (1989), Biochemistry, 28, 4505-4511.
Organisms: Rattus norvegicus
Natural substrates and products: trans-1,2-dihydrobenzene-1,2-diol + NAD(P)+ -> catechol + NAD(P)H
Inhibitors (-): Benzo[a]pyrene-7,8-dione; naphthalene-1,2-dione
Specific activity: 0.1 µmol/min/mg
Localisation: cytoplasm
Source tissue: liver

Nakagawa, M.; Tsukada, F.; Nakayama, T.; Matsuura, K.; Hara, A.; Sawada, H. Identification of two dihydrodiol dehydrogenases associated with 3(17)alpha-hydroxysteroid dehydrogenase activity in mouse kidney (1989), Biochem. J., 106(4), 633-638.
Organisms: Mus musculus
Protein: dihydrodiol dehydrogenase EC 1.3.1.20 and 3(17)alpha-hydroxysteroid dehydrogenase EC 1.1.1.59 activities reside on a single protein; enzyme forms: DD1, DD3
Reaction and mechanism: trans-1,2-dihydrobenzene-1,2-diol + NADP+ = catechol + NADPH + H+ (isoform DD3 probably identical with 3(17)alpha-hydroxysteroid dehydrogenase EC 1.1.1.59 and D-xylose dehydrogenase EC 1.1.1.179)
Natural substrates and products: metabolic inactivation of dihydrodiols or dihydrodiol epoxides derived from carcinogenic polycylic hydrocarbons; naphthalene dihydrodiol + NAD(P)+ -> ?; trans-1,2-dihydrobenzene-1,2-diol + NAD(P)+ -> catechol + NAD(P)H; trans-1,2-dihydrobenzene-1,2-diol + NAD(P)+ <=> catechol + NAD(P)H
Substrates and products: 17beta-estradiol + NAD(P)+ -> ? (isoform DD3: dihydrodiol dehydrogenase EC 1.3.1.20 and 3(17)alpha-hydroxysteroid dehydrogenase EC 1.1.1.59 activities reside on a single protein); 3-keto steroid + NAD(P)H -> 3alpha-hydroxy steroid + NAD(P)+ (probably reversible reaction); 3alpha-hydroxy steroid + NADP+ -> 3-keto steroid + NADPH; 4-nitrobenzaldehyde + NAD(P)H -> 4-nitrobenzylalcohol + NAD(P)+; alicyclic alcohol + NAD(P)+ -> ?; camphorquinone + NAD(P)H -> (1R)-1,7,7-trimethylbicyclo[2.2.1]heptane-2,3-diol + NADP+; cis-1,2-dihydrobenzene-1,2-diol + NAD(P)+ <=> catechol + NAD(P)H; epitestosterone + NAD(P)+ -> ? (isoform DD3: dihydrodiol dehydrogenase EC 1.3.1.20 and 3(17)alpha-hydroxysteroid dehydrogenase EC 1.1.1.59 activities reside on a single protein); glycolithocholic acid + NAD(P)+ -> 3-oxo-glycocholanoic acid + NAD(P)H (NAD+ preferred as cofactor); NADP+ or NAD+ as cofactors; tetrahydrodeoxycorticosterone + NAD(P)+ -> ? (isoform DD3: dihydrodiol dehydrogenase EC 1.3.1.20 and 3(17)alpha-hydroxysteroid dehydrogenase EC 1.1.1.59 activities reside on a single protein); trans-naphthalene dihydrodiol + NAD(P)+ -> ?
Cofactors: NAD+; NADH; NADP+
Inhibitors (-): 17beta-estradiol; 5alpha-Androstan-3-beta-ol-17-one; 5alpha-Pregnan-3beta-21-one; 5beta-androstan-3beta-ol-17-one; 5beta-Pregnan-3beta-ol-20-one; Dienstrol; Hexestrol; Stilbestrol; testosterone
KM: 0.67 mM for cis-benzene dihydrodiol (NAD+, DD1); 0.77 mM for trans-benzene dihydrodiol (NADP+, DD1); 0.91 mM for cis-benzene dihydrodiol (NAD+); 1.28 mM for cis-benzene dihydrodiol (NADP+, DD3); 1.99 mM for cis-benzene dihydrodiol (trans-benzene dihydrodiol, NADP+, DD1); 6.78 mM for Naphthalene dihydrodiol (NADP+)
Localisation: cytoplasm
Source tissue: adrenal gland (low activity); heart (low activity); kidney; liver; lung (low activity); testis (low activity)
Subunits: monomer (1 * 39000, kidney, SDS-PAGE)
Molecular weight: 39000 Da (1 * 39000, kidney, SDS-PAGE)
Temperature optimum: 25 °C (assay at)
Thermal stability: 45 °C (dihydrodiol dehydrogenase and 3(17)alpha-hydroxysteroid dehydrogenase activity, pH 7.5, 5 min); 50 °C (dihydrodiol dehydrogenase and 3(17)alpha-hydroxysteroid dehydrogenase activity, pH 7.5, all activity lost)
Purification: dihydrodiol dehydrogenase EC 1.3.1.20 and 3(17)alpha-hydroxysteroid dehydrogenase EC 1.1.1.59 activities reside on a single protein; enzyme forms: DD1, DD3
Names used: DD; dihydrodiol dehydrogenase

Hara, A.; Harada, T.; Nakagawa, M.; Matsuura, K.; Nakayama, T.; Sawada, H. Isolation from pig lens of two proteins with dihydrodiol dehydrogenase and aldehyde reductase activities (1989), Biochem. J., 264, 403-407.
Organisms: Sus scrofa
Protein: at least 2 proteins: monomeric form F2 and dimeric form F1 with both dihydrodiol dehydrogenase EC 1.3.1.20 and aldehyde reductase activity EC 1.1.1.2, F1 shows higher dihydrodiol activity, F2 shows higher aldehyde reductase activity
Reaction and mechanism: trans-1,2-dihydrobenzene-1,2-diol + NADP+ = catechol + NADPH + H+ (probably identical with aldehyde reductase EC 1.1.1.2)
Natural substrates and products: naphthalene dihydrodiol + NAD(P)+ -> ?; trans-1,2-dihydrobenzene-1,2-diol + NAD(P)+ -> catechol + NAD(P)H
Substrates and products: DL-glyceraldehyde + NADPH -> ? (probable identity with aldehyde reductase EC 1.1.1.2); at least 2 proteins, monomeric form F2 and dimeric form F1, with both dihydrodiol dehydrogenase EC 1.3.1.20 and aldehyde reductase activity EC 1.1.1.2, F1: specifically oxidizes trans-hydrodiols of naphthalene and benzene strictly with NADP+ as cofactor, reduction of vicinal diketones, aromatic aldehydes and glyceraldes with NADPH as cofactor; not: hydroxy steroids; F2: high activity towards naphthalene dihydrodiol and some alcohols, low activity towards trans- and cis-benzene dihydrodiols and some alcohols, reduction of aldoses, vicinal diketones, aromatic aldehydes and glyceraldehydes with NADPH or NADH as cofactors; trans-naphthalene dihydrodiol + NAD(P)+ -> ?
Cofactors: NAD+; NADH (activity only with isoform F2); NADP+; NADPH
Activators (+): diphosphate (high concentration: F2 slight inhibition, F1 stimulation); NaCl (high concentration: F2 inhibition, F1 stimulation); SO42- (stimulates isoform F2)
Inhibitors (-): Barbital (inhibits isoform F2); cyclopentane-1,1-diacetic acid NaCl (inhibits only isoform F2); diphosphate (high concentration: F2 slight inhibition, F1 stimulation); Hexestrol (i.e. 4,4'-(1,2-diethyl-1,2-ethanediyl)bisphenol, inhibits isoform F2); indomethacin (inhibits both isoforms); NaCl (high concentration: F2 inhibition, F1 stimulation); p-chloromercuribenzene sulfonate (stronger effect on isoform F2); p-chloromercuribenzoate (stronger effect on isoform F1); quercitrin (inhibits isoform F2 and slightly isoform F1); SO42- (inhibits only isoform F1); sorbinil (inhibits isoform F1); Thiol-blocking reagents (F1)
Source tissue: adrenal gland (low activity); brain (low activity); lens; lung (low activity)
Subunits: dimer (2 * 39000, F1, SDS-PAGE); monomer (1 * 35000, F2, SDS-PAGE)
Molecular weight: 35000 Da (1 * 35000, F2, SDS-PAGE); 39000 Da (2 * 39000, F1, SDS-PAGE)
pH optimum: 5.8 (F2: reduction of vicinal diketones, aromatic aldehydes and glyceraldehydes + NAD(P)H); 6-8 (F1: reduction of vicinal diketones, aromatic aldehydes and glyceraldehydes + NADPH); 7.6 (F2: oxidation of naphthalene dihydrodiol + NAD(P)+); 10.2 (F1: oxidation of trans-dihydrodiols of naphthalene and benzene + NADP+)
Temperature optimum: 25 °C (assay at)
Purification: at least 2 proteins: monomeric form F2 and dimeric form F1 with both dihydrodiol dehydrogenase EC 1.3.1.20 and aldehyde reductase activity EC 1.1.1.2

Smithgall, T.E.; Harvey, R.G.; Penning, T.M. Spectroscopic identification of ortho-quinones as the products of polycyclic aromatic trans-dihydrodiol oxidation catalyzed by dihydrodiol dehydrogenase. A potential route of proximate carcinogen metabolism (1988), J. Biol. Chem., 263, 1814-1820.
Organisms: Rattus norvegicus
Natural substrates and products: detoxification of polycyclic aromatic trans-hydrodiols by formation of o-quinones from the reaction product of dihydrodiol oxidation; naphthalene dihydrodiol + NAD(P)+ -> ?; trans-1,2-dihydrobenzene-1,2-diol + NAD(P)+ -> catechol + NAD(P)H
Substrates and products: trans-naphthalene dihydrodiol + NAD(P)+ -> ?
Cofactors: NADP+
Localisation: cytoplasm
Source tissue: liver

Hara, A.; Mouri, K.; Sawada, H. Purification and partial characterization of dimeric dihydrodiol dehydrogenase from monkey kidney (1987), Biochem. Biophys. Res. Commun., 145, 1260-1266.
Organisms: Macaca fuscata
Protein: japanese monkey
Natural substrates and products: trans-1,2-dihydrobenzene-1,2-diol + NAD(P)+ -> catechol + NAD(P)H
Substrates and products: 2,3-hexanedione + NADPH -> ?; 2,3-pentanedione + NADPH -> ?; 4-nitrobenzaldehyde + NAD(P)H -> 4-nitrobenzylalcohol + NAD(P)+; acenaphthenequinone + NADPH -> ?; camphorquinone + NAD(P)H -> (1R)-1,7,7-trimethylbicyclo[2.2.1]heptane-2,3-diol + NADP+; D-glyceraldehyde + NADPH -> ?; diacetyl + NADPH -> ? (2,3-butanedione); L-glyceraldehyde + NADPH -> ?; not: hydroxy steroids; not: alcohols
Cofactors: NADP+; NADPH
KM: 0.001 mM for NADPH; 0.01 mM for NADP+; 0.11 mM for Camphorquinone; 0.8 mM for diacetyl (2,3-butanedione); 3.9 mM for 2,3-Pentanedione
Specific activity: 7.11 µmol/min/mg
Source tissue: kidney; liver (low activity)
Subunits: dimer
Molecular weight: 68000 Da (gel filtration)
pH optimum: 9.8 (trans-benzene dihydrodiol)

Matsuura, K.; Hara, A.; Nakayama, T.; Nakagawa, M.; Sawada, H. Purification and properties of two multiple forms of dihydrodiol dehydrogenase from guinea-pig testis (1987), Biochim. Biophys. Acta, 912, 270-277.
Organisms: Cavia porcellus
Protein: 3 forms: DD2 pI form 5.4, DD3 pI 5.0 form, and DD4 pI 4.2 form
Reaction and mechanism: trans-1,2-dihydrobenzene-1,2-diol + NADP+ = catechol + NADPH + H+ (probably identical with D-xylose dehydrogenase EC 1.1.1.179)
Natural substrates and products: trans-1,2-dihydrobenzene-1,2-diol + NAD(P)+ -> catechol + NAD(P)H
Substrates and products: 4-carboxybenzaldehyde + NADPH -> ?; 4-nitrobenzaldehyde + NAD(P)H -> 4-nitrobenzylalcohol + NAD(P)+ (DD2, DD3); alicyclic alcohol + NAD(P)+ -> ? (not:); D-galactose + NADP+ -> D-galactono-1,5-lactone + NADPH (only isoform DD3); D-glucose + NADP+ -> D-glucono-1,5-lactone + NADPH + H+ (only isoform DD3); D-glucuronate + NADP+ <=> D-glucurono-1,5-lactone + NADPH (isoform DD4 no activity); D-glyceraldehyde + NADPH -> ? (DD2 and DD3 show high activity, DD4 only shows low activity); D-xylose + NADP+ -> D-xylono-1,5-lactone + NADPH + H+; diacetyl + NADPH -> ?; L-glyceraldehyde + NADPH -> ? (DD2 and DD3 show high activity, DD4 only shows low activity); not: hydroxy steroids; xenobiotic acyclic alcohols (Japanese monkey); 3 forms: DD4 pI 4.2, DD3 pI 5.0 and DD2 pI 5.4, isoform DD4: strict specificity for benzene dihydrodiol and NADP+, and for reduced pyridine aldehydes, glyceraldehyde and, at low rate, for diacetyl, isoform DD3: oxidizes n-butanol, glycerol and sorbitol as well as benzene dihydrodiol in the presence of NADP+ or NAD+, and exhibits much higher reductase activity towards various aldehydes, aldoses and diacetyl; pyridine-3-aldehyde + NADPH -> ?; pyridine-4-aldehyde + NADPH -> ?; succinic semialdehyde + NADPH -> ? (isoform DD4 low activity)
Cofactors: NADP+ (dependent on, DD2 and DD4 nearly no activity with NAD+); NADPH
Activators (+): NaCl (DD3); potassium phosphate; SO42-
Inhibitors (-): Barbital (DD2, DD4); Hexestrol; indomethacin; NaCl (DD2, DD4); p-chloromercuriphenyl sulfonate (inhibits only DD3); quercitrin; sorbinil (DD2, DD3 is more sensitive, DD4 no inhibition); Stilbestrol
Source tissue: testis
Subunits: monomer (1 * 32000, DD3, and 1 * 36000, DD4, SDS-PAGE)
Molecular weight: 30000 Da (about, DD2-DD4. gel filtration); 32000 Da (1 * 32000, DD3, and 1 * 36000, DD4, SDS-PAGE); 36000 Da (1 * 32000, DD3, and 1 * 36000, DD4, SDS-PAGE)
Names used: DD; dihydrodiol dehydrogenase

Smithgall, T.E.; Harvey, R.G.; Penning, T.M. Regio- and stereospecificity of homogeneous 3alpha-hydroxysteroid-dihydrodiol dehydrogenase for trans-dihydrodiol metabolites of polycyclic aromatic hydrocarbons (1986), J. Biol. Chem., 261, 6184-6191.
Organisms: Rattus norvegicus
Protein: cytoplasm: dihydrodiol dehydrogenase EC 1.3.1.20 and 3alpha-hydroxysteroid dehydrogenase EC 1.1.1.5 are undistinguishable
Reaction and mechanism: trans-1,2-dihydrobenzene-1,2-diol + NADP+ = catechol + NADPH + H+ (overview about the regio- and stereospecificity for utilization of dihydrodiol derivatives as substrates)
Natural substrates and products: naphthalene dihydrodiol + NAD(P)+ -> ?; trans-1,2-dihydrobenzene-1,2-diol + NAD(P)+ -> catechol + NAD(P)H
Substrates and products: 3alpha-hydroxy steroid + NADP+ -> 3-keto steroid + NADPH; regio- and stereospecificity; overview about structure and utilization of trans-dihydrodiols as substrates; trans-1,2-dihydroxy-1,2-dihydrophenanthrene + NADPH -> ?; trans-naphthalene dihydrodiol + NAD(P)+ -> ?
Cofactors: NAD+; NADP+
Localisation: cytoplasm
Source tissue: liver

Boutin, J.A.; Shikita, M.; Talalay, P. Rat liver microsomal 3alpha-hydroxysteroid dehydrogenase and dihydrodiol dehydrogenase: solubilization, separation and partial purification (1986), Biochem. Biophys. Res. Commun., 135, 795-801.
Organisms: Rattus norvegicus
Reaction and mechanism: trans-1,2-dihydrobenzene-1,2-diol + NADP+ = catechol + NADPH + H+ the cytosolic, but not the microsomal, enzyme is identical with 3alpha-hydroxysteroid dehydrogenase EC 1.1.1.50
Natural substrates and products: trans-1,2-dihydrobenzene-1,2-diol + NAD(P)+ -> catechol + NAD(P)H
Substrates and products: 1-acenaphthenol + NAD(P)+ -> (not stated); trans-1,2-dihydrobenzene-1,2-diol + NAD(P)+ -> catechol + NAD(P)H
Cofactors: NAD+
Inhibitors (-): indomethacin cytosolic enzyme
Localisation: cytoplasm; microsome
Source tissue: liver
Purification: purified from microsomes
Organism: microsomes: dihydrodiol dehydrogenase and 3alpha-hydroxysteroid dehydrogenase are different enzymes, cytosol: dihydrodiol dehydrogenase and 3alpha-hydroxysteroid dehydrogenase activity is unseparable
Specific activity (µmol/min/mg): 0.62

Bolcsak, L.E.; Nerland, D.E. Purification of mouse liver benzene dihydrodiol dehydrogenases (1983), J. Biol. Chem., 258, 7252-7255.
Organisms: Mus musculus
Protein: DD1, DD2, DD3, DD4
Natural substrates and products: trans-1,2-dihydrobenzene-1,2-diol + NAD(P)+ -> catechol + NAD(P)H
Substrates and products: 17beta-estradiol + NAD(P)+ -> ?; 2-cyclohexen-1-ol + NADP+ -> 2-cyclohexene-1-one + NADPH (NAD+); NADP+ or NAD+ as cofactors; testosterone + NADPH + H+ -> 4-androsten-3alpha,17beta-diol + NADP+ (NAD+)
Cofactors: NAD+; NADP+
Subunits: dimer (2 * 33000 (DD3), 2 * 35000 (DD4), SDS-PAGE)
Molecular weight: 30000 Da (DD1, gel filtration); 33000 Da (2 * 33000 (DD3), 2 * 35000 (DD4), SDS-PAGE); 34000 Da (DD2, gel filtration); 35000 Da (2 * 33000 (DD3), 2 * 35000 (DD4), SDS-PAGE); 64000 Da (DD3, gel filtration); 65000 Da (DD4, gel filtration)
pH optimum: 9-9.5 (DD2); 9.5 (DD3, DD1); 10.5 (DD4)
Purification: DD1, DD2, DD3, DD4
Names used: DD; dihydrodiol dehydrogenase

Vogel, K.; Bentley, P.; Platt, K.L.; Oesch, F. Rat liver cytoplasmic dihydrodiol dehydrogenase. Purification to apparent homogeneity and properties (1980), J. Biol. Chem., 255, 9621-9625.
Organisms: Rattus norvegicus
Natural substrates and products: trans-1,2-dihydrobenzene-1,2-diol + NAD(P)+ -> catechol + NAD(P)H
Substrates and products: 1-acenaphthenol + NAD(P)+ -> ?; 3alpha-hydroxy steroid + NADP+ -> 3-keto steroid + NADPH; NADP+ or NAD+ as cofactors
Cofactors: NAD+ (less activity than with NADP+); NADP+ (preferred)
Specific activity: 5.525 µmol/min/mg (purified enzyme)
Localisation: cytoplasm
Source tissue: liver
Subunits: monomer (1 * 35000, SDS-PAGE)
Molecular weight: 35000 Da (gel filtration)

Terada, T.; Fujita, N.; Sugihara, Y.; Sato, R.; Takagi, T.; Maeda, M. Site-directed mutagenesis studies of bovine liver cytosolic dihydrodiol dehydrogenase: the role of Asp-50, Tyr-55, Lys-84, His-117, Cys-145 and Cys-193 in enzymatic activity (2001), Chem. Biol. Interact., 130-132, 833-845.
Organisms: Bos taurus
Protein: isoform DD3
Reaction and mechanism: trans-1,2-dihydrobenzene-1,2-diol + NADP+ = catechol + NADPH + H+ (structure analysis reveals that the enzyme belongs to the aldo-keto reductase superfamily, like 3alpha-hydroxysteroid dehydrogenase, 17beta-hydroxysteroid dehydrogenase, 20alpha-hydroxysteroid dehydrogenase, aldose reductase, and aldehyde reductase)
Natural substrates and products: metabolic inactivation of exogeneous xenobiotics
Substrates and products: 1-acenaphthenol + NAD(P)+ -> ?; camphorquinone + NAD(P)H -> (1R)-1,7,7-trimethylbicyclo[2.2.1]heptane-2,3-diol + NADP+
Cofactors: NADP+; NADPH
Inhibitors (-): 5,5'-dithiobis(2-nitrobenzoic acid) (i.e. DTNB, inhibits wild-type enzyme and mutant C145S); glutathione (wild-type and mutant C145S); N-ethylmaleimide (wild-type and mutant C145S)
Source tissue: liver
Variants: C145S (same sensitivity to SH-reagents as wild-type); C193S (no sensitivity to SH-reagents remaining); D50N (low dehydrogenase activity); H117Q (increased reductase activity); K84N (low dehydrogenase activity, no remaining reductase activity); Y55F (very low dehydrogenase activity); Y55H (decreased dehydrogenase activity, significant increased in reductase activity)
pH optimum: 9.5 (mutant H117Q of DD3); 9.7-10.5 (mutant K84N of DD3); 10 (mutant D50N of DD3); 10.5 (DD3, wild-type)
Cloning: expression of His-tagged protein in Escherichia coli
Purification: DD3, recombinant, His-tagged protein from Escherichia coli
Names used: DD; dihydrodiol dehydrogenase

Nanjo, H.; Nishinaka, T.; Nagai, M.; Terada, T.; Mizoguchi, T.; Nishihara, T. Unique dihydrodiol specific dehydrogenase of bovine liver: Inhibition studies and comparison with aldo/keto reductase (1993), Adv. Exp. Med. Biol., 328, 371-377.
Organisms: Bos taurus
Protein: immunologically cross-reactive isoforms DD1 and DD3
Reaction and mechanism: trans-1,2-dihydrobenzene-1,2-diol + NADP+ = catechol + NADPH + H+ (isoform DD1 is identical with 3alpha-hydroxysteroid dehydrogenase EC 1.1.1.50, while isoform DD3 is a unique benzene dihydrodiol-specific enzyme)
Substrates and products: 3alpha-hydroxy steroid + NADP+ -> 3-keto steroid + NADPH (not, DD3); 5alpha-androstan-3,17-dione + NADPH -> 5alpha-androstan-3alpha-ol-17-one + NADP+ (isoform DD1, identical with 3alpha-hydroxysteroid dehydrogenase EC 1.1.1.50); 5beta-androstan-3,17-dione + NADPH -> 5beta-androstan-3alpha-ol-17-one + NADP+; androsterone + NADPH -> ? (DD1, identical with 3alpha-hydroxysteroid dehydrogenase EC 1.1.1.50); trans-1,2-dihydrobenzene-1,2-diol + NAD(P)+ -> catechol + NAD(P)H (DD3: specific for, no activity towards other alcohols, aldehydes, ketones and quinones); trans-naphthalene dihydrodiol + NAD(P)+ -> ?
Cofactors: NADP+
Inhibitors (-): 5,5'-dithiobis(2-nitrobenzoic acid) (inhibits DD1 and DD3, inhibition can be overcome by androsterone for DD1 and by benzenedihydrodiol for DD3, not vice versa); 5alpha-androstan-3,17-dione (DD3); 5beta-androstan-3,17-dione (DD3); 5beta-Androstan-3alpha-ol-17-one (DD3); androsterone (DD3)
Ki: 0.006 mM for androsterone (DD3); 0.011 mM for 5alpha-androstan-3,17-dione (DD3); 0.031 mM for 5beta-Androstan-3alpha-ol-17-one (DD3); 0.041 mM for 5beta-androstan-3,17-dione (DD3)
KM: 0.0029 mM for 5beta-androstan-3,17-dione (DD1); 0.0031 mM for 5alpha-androstan-3,17-dione (DD1); 0.0048 mM for androsterone (DD1); 0.0074 mM for 5beta-Androstan-3alpha-ol-17-one (DD1)
Source tissue: liver
Temperature optimum: 25 °C (assay at)
Purification: DD1 and DD3
Names used: DD; dihydrodiol dehydrogenase

Kume, T.; Iwasa, H.; Shiraishi, H.; Yokoi, T.; Nagashima, K.; Otsuka, M.; Terada, T.; Takagi, T.; Hara, A.; Kamataki, T. Characterization of a novel variant (S145C/L311V) of 3alpha-hydroxysteroid/dihydrodiol dehydrogenase in human liver (1999), Pharmacogenetics, 9, 763-771.
Organisms: Homo sapiens
Protein: DD4
Reaction and mechanism: trans-1,2-dihydrobenzene-1,2-diol + NADP+ = catechol + NADPH + H+ (DD4 is identical with human chlordecone reductase and 3alpha-hydroxysteroid dehydrogenase type 1, EC 1.1.1.213, catalyzes the oxidoreduction of various 3alpha-hydroxysteroids including bile acids and belong to the aldo-keto reductase superfamily, in this concern termed AKR1C4)
Natural substrates and products: involved in the metabolism of steroid hormones and polycyclic aromatic hydrocarbons, and also in the reduction of ketone-containing drugs
Substrates and products: (R)-indan-1-ol + NADP+ -> ? (DD4, recombinant double mutant S145C/L311V); (R)-tetralol + NADP+ -> ? (DD4, recombinant double mutant S145C/L311V); (S)-indan-1-ol + NADP+ -> ? (DD4, wild-type and recombinant double mutant S145C/L311V); (S)-tetralol + NADP+ -> ? (DD4, recombinant double mutant S145C/L311V); 3alpha-hydroxy steroid + NADP+ -> 3-keto steroid + NADPH; 5beta-androstan-3alpha,17beta-diol + NADP+ -> 5beta-androstan-3,17-dione + NADPH (DD4 wild-type and mutants); androsterone + NADPH -> ? (DD4 wild-type and mutants); cholic acid + NADP+ -> ? (DD4, wild-type and recombinant double mutant S145C/L311V); DD4 also catalyzes oxidoreduction of 3alpha-hydroxysteroids and bile acids and is thus thought to be identical with 3alpha-hydroxysteroid dehydrogenase EC 1.1.1.213; pyridine-3-aldehyde + NADPH -> ? (DD4 wild-type and mutants); trans-1,2-dihydrobenzene-1,2-diol + NAD(P)+ -> catechol + NAD(P)H; trans-naphthalene dihydrodiol + NAD(P)+ -> ?
Cofactors: NADP+
Activators (+): Sulfobromophthalein (DD4)
Inhibitors (-): Betamethasone (DD4 wild-type and mutants); dexamethasone (DD4 wild-type and mutants); Hexestrol (DD4 wild-type and mutants); indomethacin (DD4 wild-type and mutants); medroxyprogesterone (DD4 wild-type and mutants); DD4 is inhibited by steroidal anti-inflammatory drugs; Phenolphthalein (DD4 wild-type and mutants)
kcat: 0.00667 s-1 for trans-benzene dihydrodiol (double mutant 145C/L311V); 0.0117 s-1 for trans-benzene dihydrodiol; 0.045 s-1 for 5beta-Androstan-3alpha,17beta-diol (double mutant S145C/L311V); 0.0567 s-1 for (S)-indan-1-ol (double mutant S145C/L311V); 0.0883 s-1 for cholic acid (double mutant S145C/L311V); 0.108 s-1 for 5beta-Androstan-3alpha,17beta-diol; 0.123 s-1 for (S)-indan-1-ol; 0.233 s-1 for cholic acid
Specific activity: 0.73 µmol/min/mg (DD4 recombinant double mutant S145C/L311V, purified, substrate (S)-indan-1-ol); 1.5 µmol/min/mg (DD4 recombinant mutant S145C, purified, substrate (S)-indan-1-ol)
Source tissue: liver
Variants: L311V (native mutant with C to G replacement in DNA at position 931); S145C (native mutant with C to G replacement in DNA at position 434, no significant effect on activity); S145C/L311V (constructed double mutant with 3 to 5fold decreased activity for xenobiotic and steroidal substrates)
Subunits: monomer (1 * 36000, DD4 wild-type and mutants, SDS-PAGE)
Molecular weight: 36000 Da (DD4 wild-type and mutant enzymes, gel filtration)
Temperature optimum: 25 °C (assay at, recombinant doule mutant)
Cloning: DD4 double mutant S145C/L311V overexpressed in Escherichia coli; DD4, isolation of mRNA of native mutants isolated from a liver sample, synthesis of cDNA by RT-PCR, polymorphism of DD4 gene
Purification: DD4 double mutant S145C/L311V recombinant from Escherichia coli
Names used: DD; dihydrodiol dehydrogenase; DD4 shows only 83% sequence homology to the other human DD isoforms